Organism: Homo sapiens
Category: Metabolite Pathway / Drug Action

## Compounds and other labels in the diagram
Haloperidol

Pathway: Haloperidol Drug Metabolism Action Pathway (SMP0142956)